# ORC 1-5 complex (origin recognition 1-5 complex)

Organism: Homo sapiens
Source: CORUM
Purification: cosedimentation through density gradient; molecular sieving
Reference: PMID 15618391

ATP-binding motifs of Orc1, Orc4, Orc5 are all essential for the replication activity of the ORC complex.

Subunits (5):
- ORC1 (origin recognition complex subunit 1): Origin recognition complex subunit 1
- ORC2 (origin recognition complex subunit 2): Origin recognition complex subunit 2
- ORC3 (origin recognition complex subunit 3): Origin recognition complex subunit 3
- ORC4 (origin recognition complex subunit 4): Origin recognition complex subunit 4
- ORC5 (origin recognition complex subunit 5): Origin recognition complex subunit 5

Functions: DNA replication origin binding; ATP binding; chromosome; pre-replicative complex assembly involved in nuclear cell cycle DNA replication
